Glycolysis in Wolbachia pipientis subsp. Culex pipiens (strain wPip)

Class: Carbohydrate degradation

Sub-pathway: D-glyceraldehyde 3-phosphate from glycerone phosphate
Step 1 of 1: Triosephosphate isomerase, gene tpiA (WP0532), UniProt B3CPY7, EC 5.3.1.1
  D-glyceraldehyde 3-phosphate = dihydroxyacetone phosphate [RHEA:18585]
  Location: Cytoplasm
  Evidence for the pathway: by sequence model

Sub-pathway: pyruvate from D-glyceraldehyde 3-phosphate
Step 2 of 5: Phosphoglycerate kinase, gene pgk (WP0835), UniProt B3CM25, EC 2.7.2.3
  (2R)-3-phosphoglycerate + ATP = (2R)-3-phospho-glyceroyl phosphate + ADP [RHEA:14801]
  Location: Cytoplasm
  Evidence for the pathway: by sequence model
Step 4 of 5: Enolase, gene eno (WP0205), UniProt B3CNP3, EC 4.2.1.11
  (2R)-2-phosphoglycerate = phosphoenolpyruvate + H2O [RHEA:10164]
  Cofactors: Mg(2+)
  Location: Cytoplasm. Secreted. Cell surface
  Evidence for the pathway: by sequence model
